Estradiol
Anguilla anguilla, Comparative Toxicogenomics Database, MeSH D004958

Estradiol results in decreased expression of mRNA:
- TH (PMID 16543374)
